Organism: Rhodococcus erythropolis (strain PR4 / NBRC 100887)

Sub-pathway: (S)-malate from isocitrate
Step 2 of 2: Malate synthase G, gene glcB (RER_32170), UniProt C0ZZZ0, EC 2.3.3.9
  glyoxylate + acetyl-CoA + H2O = (S)-malate + CoA + H(+) [RHEA:18181]
  Cofactors: Mg(2+)
  Location: Cytoplasm
  Function: Involved in the glycolate utilization. Catalyzes the condensation and subsequent hydrolysis of acetyl-coenzyme A (acetyl-CoA) and glyoxylate to form malate and CoA.
  Evidence for the pathway: by sequence model

Pathway: glyoxylate cycle (carbohydrate metabolism) in Rhodococcus erythropolis (strain PR4 / NBRC 100887).
